Bilirubin-bisglucuronoside (cpd03428) in ModelSEED biochemistry

formula C45H50N4O18, charge -2, mass 934.0; SMILES C=CC1=C(C)/C(=C/c2[nH]c(Cc3[nH]c(/C=C4\NC(=O)C(C)=C4C=C)c(C)c3CCC(=O)O[C@@H]3[C@@H](O)[C@H](O)O[C@H](C(=O)[O-])[C@H]3O)c(CCC(=O)O[C@@H]3[C@@H](O)[C@H](O)O[C@H](C(=O)[O-])[C@H]3O)c2C)NC1=O; InChIKey MJRDPCMIUPHHDA-JVFYBLIPSA-L

Synonyms: Bilirubin beta-diglucuronide; bilirubin beta-diglucuronide; bilirubin diglucuronide; bis(beta-glucosyluronate)bilirubin-IX alpha; bis(beta-glucuronosyl)bilirubin-IX alpha

KEGG C05787; MetaCyc BILIRUBIN-BISGLUCURONOSIDE; BiGG bildglcur

Formed in:
- 2 Bilirubin-glucuronoside <=> Bilirubin + Bilirubin-bisglucuronoside (rxn00045, EC 2.4.1.95)
- 2 UDPglucuronate + Bilirubin <=> 2 UDP + Bilirubin-bisglucuronoside (rxn01721, EC 2.4.1.17)
- UDPglucuronate + C8-beta-glucuronosyl-bilirubin-IX alpha <=> UDP + Bilirubin-bisglucuronoside (rxn44754)
- UDPglucuronate + Bilirubin-glucuronoside <=> UDP + Bilirubin-bisglucuronoside (rxn46706)
Consumed in:
- 2 H2O + 4 H+ + Bilirubin-bisglucuronoside <=> 2 Glucuronate + D-Urobilinogen (rxn03387, EC 3.2.1.31)
- 2 H2O + 6 H+ + Bilirubin-bisglucuronoside + Donor <=> 2 Glucuronate + D-Urobilinogen + Oxidized donor (rxn11641, EC 1.-.-.-, 3.2.1.31)
- 2 H2O + Bilirubin-bisglucuronoside + 3 AH2 <=> 2 Glucuronate + D-Urobilinogen + 3 A (rxn14254, EC 1.-.-.-, 3.2.1.31)
- 2 H2O + Bilirubin-bisglucuronoside + 3 AH2 <=> D-Urobilinogen + 2 beta-D-Glucuronic acid + 3 A (rxn15504, EC 1.-.-.-)